Pathway figure: Bone Cells Differentiation: How CFTR Mutations May Rule the Game of Stem Cells Commitment?
Paper: Bone Cells Differentiation: How CFTR Mutations May Rule the Game of Stem Cells Commitment?. Claire Dumortier, et al. Front Cell Dev Biol. 2021;9:611921. PMC8139249, F1
Possible Homo sapiens genes, matched automatically to the figure's text: SMAD1, MSX2, HOXA2, SOX2
Possible Mus musculus genes, matched automatically to the figure's text: Smad1, Msx2, Hoxa2, Smad2, Smad3, Smad4, Sox2

Caption: Bone morphogenetic protein (BMP), TGF-, and FGF-dependent SMADs pathways for regulation of stem cell differentiation. TGF- super-family members binding to the receptors which propagate phosphorylation signal to receptor-regulated SMAD proteins (R-SMADs in blue). BMP signaling occurs through SMADs 1/5/8 phosphorylation and TGF- signaling through SMADs 2/3 phosphorylation. Once activated, their binding with the common partner (Co-SMAD in green) SMAD 4 results in complexes which translocate to the nucleus to activate other transcription factors and regulate specific genes expression. MSX2, NCAM, and HOXA2 expression leads to the differentiation of ESCs whereas Oct4, NANOG, and SOX2 expression contributes to the undifferentiated proliferation. BMP signaling negatively regulates TGF- signaling via the expression of the inhibitory SMAD 6 (I-SMAD in orange). FGF signaling promotes TGF- receptor (TGFBR1) activation, resulting in self-renewal transcription factors activation and, in turn, FGF expression. FGF signaling also directly represses SMAD1/5/8 phosphorylation, inhibiting the BMP pathway.
